Curated chemical-gene interactions, Comparative Toxicogenomics Database
Organism: Homo sapiens

The compound results in increased expression of mRNA:
- HTRA1 (PMID 36861143)

Interactions in context:
- Arsenic inhibits the reaction [the compound results in increased expression of HTRA1 mRNA] (PMID 36861143)

Compound: tirbanibulin (MeSH C000713668)
